Regulon: cg0725 regulon
Species: Corynebacterium glutamicum ATCC 13032
Database: CoryneRegNet 7

Repressed targets (8):
Operon starting at cg0722
  - crtYe (cg0719): experimental, PMID 28484430
  - crtI2 (cg0720): experimental, PMID 28484430
  - cg0722: experimental, PMID 28484430
  - crtYf (cg0718): experimental, PMID 28484430
  - crtB2 (cg0721): experimental, PMID 28484430
  - crtEb (cg0717): experimental, PMID 28484430
- crtE (cg0723): site aatt, experimental, PMID 28484430
- cg0725: site aatt, experimental, PMID 28484430
